Ties that bind: the integration of plastid signalling pathways in plant cell metabolism
Ties that bind: the integration of plastid signalling pathways in plant cell metabolism. Jacob O. Brunkard, et al. Essays Biochem. 2018 Apr 13;62(1):95-107. PMC6082656, F2

(A) flu mutants are unable to regulate tetrapyrrole biosynthesis, leading to overaccumulation of Pchlide in the dark. In the light, Pchlide generates 1O2, which then promotes the FtsH2-dependent proteolytic degradation of EX1 and EX2. This degradation is sensed through unresolved mechanisms that trigger programmed cell death. (B) In wild-type chloroplasts, PP IX is chelated with iron by FC1 and FC2, yielding haem (top). In mutants without FC2 (grey, bottom), PP IX accumulates. PP IX generates singlet oxygen in the light, which activates PUB4-mediated polyubiquitination and degradation of the chloroplast. This pathway is invoked at low frequency in wild-type plants as a quality control measure to degrade photo-damaged chloroplasts. (C) In wild-type plants, monomeric SAL1 dephosphorylates PAP to yield AMP (left). Under oxidative stress, such as high light, SAL1 undergoes inactivating conformational changes, including dimerization, that subsequently raise PAP levels. PAP leaves the chloroplast and interferes with XRN activity, likely due to its structural similarity to the 5′ ends of uncapped RNA. Stress-inducible transcripts are stabilized by PAP-mediated inactivation of XRNs, increasing plant stress tolerance and suppressing programmed cell death.
